7α-hydroxypregnenolone synthesis in the brain, decreased leads to Sexual behavior, decreased
Key event relationship 1498, AOP-Wiki
Upstream event: 7α-hydroxypregnenolone synthesis in the brain, decreased
Downstream event: Sexual behavior, decreased

Taxa (evidence): Japanese quail, Cynops pyrrhogaster
Life stages: Adult, reproductively mature
Sex: Male

Part of:
- Inhibition of CYP7B activity leads to decreased reproductive success via decreased sexual behavior (AOP 219)

Description:
Gonadal steroid and prolactin are required to initiate a cascade of molecular events leading to sexual behavior. The cumulation of these reactions leads to the secretion of 7α-hydroxypregnenolone in the brain, a neurosteroid that acts as a trigger on sexual behavior.
7α-hydroxypregnenolone is synthesized by CYP7B in the telencephalon of both male and female. Its concentration fluctuates in the male brain according to season and light exposure, whereas it remains low in female. In agreement with the variation in 7α-hydroxypregnenolone concentration is the variation in sexual behavior frequency in male. Indeed, it was previously noted that 7α-hydroxypregnenolone peaked during the breeding period, increasing locomotor activity and frequency of tail-vibrating behavior (newt) or chasing, crowing, strutting, and mounting (bird).
Other components are required to induce sexual behavior since injection of 7α-hydroxypregnenolone in sexually immature newt has no effect on this specific parameter. However, no sexual behavior can be elicited in absence of 7α-hydroxypregnenolone.

Biological plausibility:
It is known that 7α-hydroxypregnenolone is secreted in the diencephalon. However, the fine-tuning mechanism of its regulation is still undetermined.
In newt, the neurosteroid secretion is driven by melatonin and prolactin, an important circadian and breeding regulator, respectively (Matsunaga et al., 2004; Tsutsui et al., 2008). Prolactin is synthetized in the hypophysis and is one of the molecules required to initiate the cascade of molecular events leading to sexual behavior in newt (Kikuyama et al., 1980). In male newt, it induces a dose-dependent activation of sexual behavior. Immunofluorescence experiments conducted on newt brain sections revealed the presence of prolactin receptors on neurons expressing CYP7B, which could explain the direct correlation between prolactin and 7α-hydroxypregnenolone secretion in relation to sexual behavior.
Quail are highly sensitive to light exposure and their behavior mostly relies on circadian rhythm. Melatonin secretion, high during the night, is known to inhibit CYP7B activity in male brain, which, in turn, decreases 7α-hydroxypregnenolone concentration. Following the same pattern, sexual behavior in male quail is high during the day and significiantly lower at night.
A decrease in sexual behavior can be induced by steroid hormones deregulation since their involvement in the regulation of sexual behavior is prominent. Indeed, castration of male bird induces a decrease/loss of reproductive behavior, which can be rescued by a testosterone therapy (Adkins and Adler, 1972). The same effect can be induced in bird by transferring them from a 16-hr.-light 8-hr.-dark cycle to an 8-hr.- light 16-hr.-dark cycle, which demonstrates the photoperiodic regulation of sexual behavior in bird (Sach, 1967).

Empirical evidence:
- In male newt, 7α-hydroxypregnenolone concentration in the brain peaks in April and October, similarly to their sexual behavior (Haraguchi et al., 2010).
- Intracranial injection of 7α-hydroxypregnenolone in male newt increased tail-vibration (the newt sexual behavior) incidence and frequency in a dose-dependent manner (Toyoda et al., 2012). In male quail, sexual behavior (frequency of chasing, pecking, head grabbing, mounting, and cloacal contact movement) was also increased in a dose-dependent manner following 7α-hydroxypregnenolone injection (Ogura et al., 2016).
- Ketoconazole, a CYP7B inhibitor, prevented 7α-hydroxypregnenolone synthesis in vivo and abolished sexual behavior when given to male quail and newt. The behavior in ketoconazole-treated animals was successfully retrieved with 7α-hydroxypregnenolone supplementation or after ketoconazole treatment was stopped (Toyoda et al., 2012; Ogura et al., 2016).
A decrease in sexual behavior can be induced by steroid hormones deregulation since their involvement in the regulation of sexual behavior is prominent. Indeed, castration of male bird induces a decrease/loss of reproductive behavior, which can be rescued by a testosterone therapy (Adkins and Adler, 1972). The same effect can be induced in bird by transferring them from a 16-hr.-light 8-hr.-dark cycle to an 8-hr.- light 16-hr.-dark cycle, which demonstrates the photoperiodic regulation of sexual behavior in bird (Sach, 1967).

Uncertainties and inconsistencies:
Courtship and sexual behavior is due to the synergistic effect of multiple hormones (Iwata et al., 2000). 7α-hydroxypregnenolone is one of them and it was shown to be essential for sexual behavior, but it is not sufficient in itself to trigger sexual behavior in absence of prolactin (secreted in sexually mature animals during the breeding season).

References:
Kikuyama, S., Yamamoto, K., Seki T. (1980). Prolactin and its role in growth, metamorphosis and reproduction in amphibians, Gunma Symp. Endocrinol., 17, 3–13
Matsunaga, M., Ukena, K., Baulieu, E.E., and Tsutsui, K. (2004). 7alpha-Hydroxypregnenolone acts as a neuronal activator to stimulate locomotor activity of breeding newts by means of the dopaminergic system. Proc Natl Acad Sci U S A 101, 17282-17287.